Organisms with evidence: Aromatoleum evansii, Penicillium chrysogenum
Source: MetaCyc
The source copy stores no step order; order and directions below are inferred from shared metabolites.

Reactions in order:
1. phenylacetate + ATP + coenzyme A => phenylacetyl-CoA + AMP + diphosphate (EC 6.2.1.30)
   enzyme: phenylacetate-CoA ligase [Azoarcus evansii], encoded by paaK (Q9L9C1); activated by Mg2+ (allosteric); inhibited by Ni2+, Cu2+, Zn2+, fluoride
   enzyme: phenylacetyl-CoA ligase [Penicillium chrysogenum], encoded by phl (O74725)
2. phenylacetyl-CoA + H2O + 2 quinone => 2 quinol + phenylglyoxylyl-CoA (EC 1.17.5.1)
   enzyme: phenylacetyl-CoA dehydrogenase, gene not recorded (protein phenylacetyl-CoA:acceptor oxidoreductase subunit α + phenylacetyl-CoA:acceptor oxidoreductase subunit β + phenylacetyl-CoA:acceptor oxidoreductase subunit γ); cofactors: a [4Fe-4S] iron-sulfur cluster, Mo2+; inhibited by hydrogen cyanide
3. phenylglyoxylyl-CoA + H2O => phenylglyoxylate + H+ + coenzyme A (EC 3.1.2.25)
   no enzyme is linked to this step in the database
4. phenylglyoxylate + coenzyme A + NAD+ => benzoyl-CoA + CO2 + NADH (EC 1.2.1.58)
   enzyme: phenylglyoxylate dehydrogenase (acylating), gene not recorded

Genes (2): paaK, phl

This is the pathway phenylacetate degradation II (anaerobic)

Identifier: PWY-1341
Synonyms: phenylacetate oxidation (anaerobic); phenylacetic acid degradation (anaerobic)
Pathway class: Phenylacetate Degradation
Part of: anaerobic aromatic compound degradation (Thauera aromatica)
Expected taxonomic range: Bacteria
